4-methyl-5-nitrocatechol 5-monooxygenase
KEGG ortholog K21683
Symbol: dntB
EC: 1.14.13.210

## Reactions catalysed
- 4-Methyl-5-nitrocatechol + NADPH + Oxygen + H+ <=> 2-Hydroxy-5-methylquinone + NADP+ + Nitrite + H2O (R09234)
- 4-Methyl-5-nitrocatechol + NADH + Oxygen + H+ <=> 2-Hydroxy-5-methylquinone + NAD+ + Nitrite + H2O (R11150)

## Pathways
- Nitrotoluene degradation (map00633)
- Microbial metabolism in diverse environments (map01120)

## Functional classification
- Enzymes > 1. Oxidoreductases > 1.14  Acting on paired donors, with incorporation or reduction of molecular oxygen > 1.14.13  With NADH or NADPH as one donor, and incorporation of one atom of oxygen into the other donor > 1.14.13.210  4-methyl-5-nitrocatechol 5-monooxygenase

## Cross-references
- COG: COG0654

## References
- Haigler BE et al. Purification and sequence analysis of 4-methyl-5-nitrocatechol oxygenase from Burkholderia sp. strain DNT. J Bacteriol 178:6019-24 (1996) PMID:8830701
- Leungsakul T et al. Protein engineering of the 4-methyl-5-nitrocatechol monooxygenase from Burkholderia sp. strain DNT for enhanced degradation of nitroaromatics. Appl Environ Microbiol 72:3933-9 (2006) doi:10.1128/AEM.02966-05
